Regulator: MAGEA2 (MAGE family member A2)
Species: Homo sapiens
Database: CollecTRI2
Regulator class: candidate transcription cofactor
Content: signed links from curated resources and from text mining of abstracts (ExTRI2); counts in brackets are statements of an increase or a decrease

Repressed targets (3):
- BAX (BCL2 associated X, apoptosis regulator): ExTRI2; PMID 21422315
- CDKN1A (cyclin dependent kinase inhibitor 1A): ExTRI2; PMID 21422315
- TP53 (tumor protein p53): ExTRI2 (0 up, 2 down); PMID 22117195, 16847267, 26001071

Targets with no sign in the literature, given a negative sign by the database's default rules (2):
- MDM2 (MDM2 proto-oncogene): ExTRI2; PMID 26001071
- MDM4 (MDM4 regulator of p53): ExTRI2; PMID 26001071
